Pathway figure: Cellular communication network factor 1 by Ras homolog family member A in bovine steroidogenic luteal cells
Paper: Regulation of cellular communication network factor 1 by Ras homolog family member A in bovine steroidogenic luteal cells. Michael R Goulet, et al. J Anim Sci. 2022 Jul;100(7):skac124. PMC9246651, F1
Automatic matches of the figure's words to Homo sapiens gene names (unchecked): LATS1, LATS2, LHCGR, RHOA, SRF, CCN1

Caption: Proposed model for CCN1 regulation in bovine steroidogenic luteal cells. Starting at the top left, PAR1 (thrombin receptor) activation results in downstream RhoA activation. Activation of RhoA stimulates formation of F-actin via multiple mechanisms, which in turn permits nuclear translocation of the transcription factors MRTF and YAP, both of which stimulate CCN1 expression in endothelial and cancer cells. In the nucleus, YAP couples with TEAD, leading to transcriptional upregulation of CCN1. At the top right, the canonical luteinizing hormone (LH) pathway is represented. Binding of LH to luteinizing hormone receptor (LHCGR) frees a Gs protein to activate adenylate cyclase (AC). Activated AC generates cyclic adenosine monophosphate (cAMP) from adenosine triphosphate (ATP). Then cAMP binds to regulatory subunits of protein kinase A (PKA), enabling it to activate numerous targets, e.g., CREB. There is a possible interaction between PKA and RhoGDI, which would inhibit RhoA.
